Organism: Homo sapiens
Source: HGNC, mainclass

Members (9):
- PLXNA1, PLXNA2, PLXNA3, PLXNA4, PLXNB1, PLXNB2, PLXNB3, PLXNC1, PLXND1

Category: Plexins